Organism: Coxiella burnetii (strain RSA 493 / Nine Mile phase I)

Sub-pathway: pyridoxal 5'-phosphate from pyridoxamine 5'-phosphate
Step 1 of 1: Pyridoxine/pyridoxamine 5'-phosphate oxidase, gene pdxH (CBU_0928), UniProt Q83D18, EC 1.4.3.5
  pyridoxamine 5'-phosphate + O2 + H2O = pyridoxal 5'-phosphate + H2O2 + NH4(+) [RHEA:15817]
  pyridoxine 5'-phosphate + O2 = pyridoxal 5'-phosphate + H2O2 [RHEA:15149]
  Cofactors: FMN
  Evidence for the pathway: by sequence model

Sub-pathway: pyridoxal 5'-phosphate from pyridoxine 5'-phosphate
Step 1 of 1: Pyridoxine/pyridoxamine 5'-phosphate oxidase, gene pdxH (CBU_0928), UniProt Q83D18, EC 1.4.3.5
  pyridoxamine 5'-phosphate + O2 + H2O = pyridoxal 5'-phosphate + H2O2 + NH4(+) [RHEA:15817]
  pyridoxine 5'-phosphate + O2 = pyridoxal 5'-phosphate + H2O2 [RHEA:15149]
  Cofactors: FMN
  Evidence for the pathway: by sequence model

Pathway: pyridoxal 5'-phosphate salvage (cofactor metabolism) in Coxiella burnetii (strain RSA 493 / Nine Mile phase I).
